# DNAJC1 (DnaJ heat shock protein family (Hsp40) member C1)

Organism: Homo sapiens
Source: CollecTRI
Content: signed transcription factor to target gene interactions collected from curated and text-mined resources

Targets with no sign in the literature, counted as activated by default (1):
- VEGFA (vascular endothelial growth factor A): ExTRI; PMID 18451308
